Reaction: NAD+ + L-Dihydroorotate <-> NADH + H+ + Orotate (SABIO-RK)

Bacillus subtilis: dihydroorotate dehydrogenase (NAD+) (EC 1.3.1.14).
  L-Dihydroorotate + NAD+ => H+ + NADH + Orotate; recombinant; pH 8, 22 °C; concentration(L-Dihydroorotate) 0.003 M, Km(NAD+) 0.000185 ± 1.1e-05 M, concentration(NAD+) 0.001 M, Vmax 0.00079 ± 1.65e-05 mol s^-1 g^-1, Km(L-Dihydroorotate) 2.89e-05 ± 6e-06 M
  L-Dihydroorotate + NAD+ => Orotate + NADH + H+; recombinant; pH 8, 22 °C; Km(NAD+) 0.000177 ± 3e-05 M, concentration(L-Dihydroorotate) 0.003 M, Km(L-Dihydroorotate) 3.72e-05 ± 7.1e-06 M, Vmax 0.0003483 ± 2e-05 mol s^-1 g^-1, concentration(NAD+) 0.001 M, concentration(FAD) 8e-05 M
  NAD+ + L-Dihydroorotate => NADH + Orotate + H+; recombinant; pH 8, 22 °C; concentration(L-Dihydroorotate) 0.003 M, Km(NAD+) 0.000175 ± 3.5e-05 M, concentration(NAD+) 0.001 M, Km(L-Dihydroorotate) 3.27e-05 ± 9.5e-06 M, Vmax 0.000225 ± 1.533e-05 mol s^-1 g^-1
  L-Dihydroorotate + NAD+ => NADH + H+ + Orotate; recombinant; pH 8, 22 °C; Km(NAD+) 0.000179 ± 2.2e-05 M, concentration(FAD) 8e-05 M, concentration(L-Dihydroorotate) 0.003 M, Vmax 0.0002433 ± 1.033e-05 mol s^-1 g^-1, concentration(NAD+) 0.001 M
Clostridium oroticum: dihydroorotate dehydrogenase (NAD+) (EC 1.3.1.14). Source: Dihydroorotate dehydrogenase from Clostridium oroticum is a class 1B enzyme and utilizes a concerted mechanism of catalysis (PMID 10956027).
  NAD+ + L-Dihydroorotate => Orotate + NADH + H+; rate law Michaelis-Menten; pH 8, 25 °C; Km(L-Dihydroorotate) 9e-05 ± 1e-05 M, kcat 45 ± 2 s^-1, concentration(L-Dihydroorotate) 0.00033 to 0.002 M, kcat/Km(L-Dihydroorotate) 5.1e+05 ± 0.5 M^-1 s^-1, concentration(NAD+) 0.00017 to 0.001 M
  NAD+ + L-Dihydroorotate => NADH + Orotate + H+; rate law Michaelis-Menten; kcat/Km(NAD+) 3.5e+05 ± 0.3 M^-1 s^-1, kcat 45 ± 2 s^-1, concentration(L-Dihydroorotate) 0.00033 to 0.002 M, concentration(NAD+) 0.00017 to 0.001 M, Km(NAD+) 0.00013 ± 1e-05 M
Enterococcus faecalis: dihydroorotate dehydrogenase (NAD+) (EC 1.3.1.14), pyrK (P0DH76), pyrDB (P0DH74), pyrDB (P0DH74). Source: Dihydroorotate dehydrogenase B of Enterococcus faecalis. Characterization and insights into chemical mechanism (PMID 10529184).
  NAD+ + L-Dihydroorotate => Orotate + H+ + NADH; rate law Michaelis-Menten; recombinant; pH 7.5; Km(NADH) 2.7e-05 ± 3.1e-06 M, concentration(NADH) 0 to 0.001 M, concentration(Orotate) 0.0001 M, kcat 18 ± 0.2 s^-1
Enterococcus faecalis: dihydroorotate dehydrogenase (NAD+) (EC 1.3.1.14), pyrK (P0DH76), pyrDB (P0DH74), pyrK (P0DH76). Source: Dihydroorotate dehydrogenase B of Enterococcus faecalis. Characterization and insights into chemical mechanism (PMID 10529184).
  L-Dihydroorotate + NAD+ => NADH + H+ + Orotate; rate law Michaelis-Menten; recombinant; pH 7.5; concentration(NADH) 0.0001 M, kcat/Km(Orotate) 5.5e-05 ± 1.2e-05 M^-1 s^-1, concentration(Orotate) 2e-05 to 0.0001 M, Km(Orotate) 3.64e-05 ± 2e-06 M, kcat 18 ± 0.2 s^-1
  NAD+ + L-Dihydroorotate => H+ + Orotate + NADH; rate law Michaelis-Menten; recombinant; pH 7.5; kcat 10.4 ± 0.1 s^-1, Km(NAD+) 0.000135 ± 1.8e-05 M, concentration(L-Dihydroorotate) 0.0001 M
  L-Dihydroorotate + NAD+ => NADH + Orotate + H+; rate law Michaelis-Menten; recombinant; pH 7.5; concentration(NAD+) 0.0001 M, kcat/Km(L-Dihydroorotate) 1.2e-06 ± 4e-07 M^-1 s^-1, Km(L-Dihydroorotate) 3.32e-05 ± 4.1e-06 M, kcat 0.4 ± 0.1 s^-1
Lactococcus lactis subsp. lactis: dihydroorotate dehydrogenase (NAD+) (EC 1.3.1.14), pyrDB (Q9CFW8), pyrK (Q9CFW7), pyrK (Q9CFW7). Source: Lys-D48 is required for charge stabilization, rapid flavin reduction, and internal electron transfer in the catalytic cycle of dihydroorotate dehydrogenase B of Lactococcus lactis (PMID 16624811).
  L-Dihydroorotate + NAD+ => H+ + Orotate + NADH; rate law Michaelis-Menten; recombinant; pH 8, 25 °C; Km(L-Dihydroorotate) 9e-05 ± 6e-06 M, concentration(NAD+) 0.0009 M, concentration(L-Dihydroorotate) 0 to 0.0007 M, kcat 49.3 ± 0.8 s^-1
  L-Dihydroorotate + NAD+ => Orotate + NADH + H+
  NAD+ + L-Dihydroorotate => NADH + H+ + Orotate
  Orotate + H+ + NADH => NAD+ + L-Dihydroorotate
  NADH + Orotate + H+ => NAD+ + L-Dihydroorotate; rate law Michaelis-Menten; recombinant; pH 8, 25 °C; concentration(Orotate) 0.0002 M, Km(NADH) 3.7e-06 ± 3e-07 M
Lactococcus lactis subsp. lactis: dihydroorotate dehydrogenase (NAD+) (EC 1.3.1.14), pyrDB (Q9CFW8), pyrK (Q9CFW7), pyrDB (Q9CFW8). Source: Lys-D48 is required for charge stabilization, rapid flavin reduction, and internal electron transfer in the catalytic cycle of dihydroorotate dehydrogenase B of Lactococcus lactis (PMID 16624811).
  NAD+ + L-Dihydroorotate => Orotate + NADH + H+
  L-Dihydroorotate + NAD+ => Orotate + NADH + H+
  L-Dihydroorotate + NAD+ => H+ + NADH + Orotate; rate law Michaelis-Menten; recombinant; pH 8, 25 °C; concentration(L-Dihydroorotate) 0.002 M, kcat 49.3 ± 0.8 s^-1, concentration(NAD+) 0 to 0.0006 M, Km(NAD+) 6.2e-05 ± 4e-06 M
  H+ + Orotate + NADH => NAD+ + L-Dihydroorotate; rate law Michaelis-Menten; recombinant; pH 8, 25 °C; concentration(NADH) 0.00014 M, kcat 25.7 ± 0.4 s^-1, Km(Orotate) 2.13e-05 ± 2.2e-06 M